Lpin1, lipin 1 (Rattus norvegicus)
==================================

Lipid-related gene in the LIPID MAPS Proteome Database (LMP013368). Gene ID 313977. UniProt Q5XIM8.

Alternate names: phosphatidate phosphatase LPIN1;
Map Location: 6q15
KEGG pathways: Glycerolipid metabolism; Glycerophospholipid metabolism; Metabolic pathways
Reactome pathways: Cell Cycle; Cell Cycle, Mitotic; Depolymerisation of the Nuclear Lamina; Fatty acid, triacylglycerol, and ketone body metabolism; Glycerophospholipid biosynthesis; Metabolism; Metabolism of lipids and lipoproteins; Mitotic Prophase; M Phase; Nuclear Envelope Breakdown; Phospholipid metabolism; Synthesis of PC; Synthesis of PE; Triglyceride Biosynthesis
GO function: phosphatidate phosphatase activity (IEA); transcription coactivator activity (IEA)
GO process: actin cytoskeleton reorganization (IEA); cellular response to insulin stimulus (IDA); fatty acid catabolic process (IEA); mitochondrial fission (IEA); negative regulation of transcription from RNA polymerase II promoter (IEA); organ regeneration (IEP); positive regulation of histone deacetylation (IEA); positive regulation of transcription from RNA polymerase II promoter (IEA); regulation of fat cell differentiation (IEA); ruffle organization (IEA); triglyceride biosynthetic process (IEA); triglyceride mobilization (IEA)
GO component: cytoplasm (IEA); nucleus (IEA); transcription factor complex (IEA)
Domains: HAD-like domain; LNS2, Lipin/Ned1/Smp2; LPIN1; Lipin, N-terminal